DRD1: pathway-derived functional interactions
Reactome functional interaction network. Organism: Homo sapiens.

DRD1 is acted on by [catalysis, same complex, shared input] GNAS, GNB1, GNG2.
DRD1 is acted on by [catalysis, shared input] ADORA2B.
DRD1 is functionally linked, without direction, to [same complex] GNGT1.